PreQ1 - Staphylococcaceae
Staphylococcaceae, RegPrecise 3

Biological process: Queuosine biosynthesis
Effector: Pre-queuosine1
Regulator family: RF00522
Regulator type: RNA regulatory element
Genomes: Staphylococcus aureus subsp. aureus N315 (4 genes); Staphylococcus epidermidis ATCC 12228 (4 genes); Staphylococcus haemolyticus JCSC1435 (4 genes); Staphylococcus saprophyticus subsp. saprophyticus ATCC 15305 (4 genes); Staphylococcus carnosus subsp. carnosus TM300 (4 genes); Macrococcus caseolyticus JCSC5402 (3 genes); Staphylococcus capitis SK14 (4 genes)

Regulated gene orthologs, most conserved first:
- queC (Queuosine Biosynthesis QueC ATPase): 7 of 7 genomes (SA0667, SE0487, SH2186, SSP2008, Sca_0360, MCCL_0465, STACA0001_0317)
- queD (Queuosine biosynthesis QueD, PTPS-I): 7 of 7 genomes (SA0666, SE0486, SH2187, SSP2009, Sca_0359, MCCL_0464, STACA0001_0318)
- queE (7-cyano-7-deazaguanosine (preQ0) biosynthesis protein QueE): 7 of 7 genomes (SA0665, SE0485, SH2188, SSP2010, Sca_0358, MCCL_0463, STACA0001_0319)
- ypdP (Substrate-specific component YpdP (COG1738) of predicted queuosine-regulated ECF transporter): 6 of 7 genomes (SA1265, SE1126, SH1474, SSP1307, Sca_1074, STACA0001_1686)
